veph1 (ZFIN:ZDB-GENE-041014-375)
Organism: Danio rerio
Type: Gene Ontology causal activity model

Annotated activities:
- veph1 acts causally upstream of or within ear morphogenesis [mutant phenotype: PMID 15388229]
- veph1 acts causally upstream of or within brain development [mutant phenotype: PMID 15388229]